Prolonged TLR9 activation
Key event 1842, AOP-Wiki

Level of organisation: Molecular
Downstream events: increased MyD88 activation; NLRP3 inflammasome activity, increased

Part of:
- Dysregulated prolonged Toll Like Receptor 9 (TLR9) activation leading to Multi Organ Failure involving Acute Respiratory Distress Syndrome (ARDS) (AOP 377, as molecular initiating event)